Text mining of the figure suggests these Homo sapiens genes: ZNF140, CDC6, ADORA3, EOMES, HAVCR1, RHOH

Caption: Eighteen probe sets were differentially expressed when CIT was higher than 1,200 minutes and not significant between groups (CSP vs. PPP). Pathway Analysis showed that almost all these genes belong to the same network (score 23) and associate with the inflammatory response and immune cell trafficking.
Paper: Reduced Expression of Inflammatory Genes in Deceased Donor Kidneys Undergoing Pulsatile Pump Preservation. Valeria R. Mas, et al. PLoS One. 2012;7(4):e35526. PMC3335841, F2
Pathway figure: Reduced Expression of Inflammatory Genes in Deceased Donor Kidneys Undergoing Pulsatile Pump Preservation
